Relations of Homo sapiens PLA2G12A in KEGG, through Pathway Commons
Pathway Commons derived these pairs by rule from the database's reactions. Any PMIDs belong to those reactions, and may not test the pair.

PLA2G12A catalyses a step that follows the step catalysed by ACAA1; ACOT12; ACOT4; AWAT2; CPT1A; CPT1B; CPT1C; CPT2; DLAT; ELOVL6; GCAT; GNPNAT1; LRAT; PIGG; SOAT1.
PLA2G12A catalyses a step that precedes the step catalysed by AACS; AASDHPPT; ACAA1; ACER3; ALDH3A1; ALDH3A2; AWAT2; CPT1A; CPT1B; CPT1C; CPT2; DLAT; ELOVL6; GCAT; LRAT; SOAT1.